MNXR169845: reaction in the MetaNetX namespace

Reaction: reduced [flavodoxin] (MNXM1090175) + 2 N(omega)-hydroxy-L-arginine (MNXM1371096) + 2 O2 (MNXM735438) = oxidized [flavodoxin] (MNXM1090176) + 2 nitric oxide (MNXM1107902) + 2 L-citrulline (MNXM732471) + 2 H2O (WATER)
Not balanced or not checked.
Compounds:
- reduced [flavodoxin] (MNXM1090175; rheaG:10622)
- N(omega)-hydroxy-L-arginine (MNXM1371096; chebi:60107), C6H15N4O3, charge 1, SMILES [NH2+]=C(NO)NCCC[C@H]([NH3+])C(=O)[O-]
- O2 (MNXM735438; chebi:15379), O2, charge 0, SMILES O=O
- oxidized [flavodoxin] (MNXM1090176; rheaG:10623)
- nitric oxide (MNXM1107902; chebi:16480), NO, charge 0, SMILES [N]=O
- L-citrulline (MNXM732471; chebi:57743), C6H13N3O3, charge 0, SMILES NC(=O)NCCC[C@H]([NH3+])C(=O)[O-]
- H2O (WATER; mnx:WATER), H2O, charge 0, SMILES [H]O[H]

The same reaction in each source database:
- Rhea 52332: 2 N(omega)-hydroxy-L-arginine + reduced [flavodoxin] + 2 O2 = oxidized [flavodoxin] + 2 L-citrulline + 2 nitric oxide + 2 H2O + 3 H(+)
